MIBiG BGC0002677: nostoclide N1, nostoclide N2

Organism: Nostoc punctiforme PCC 73102 (NCBI taxon 63737)
Biosynthetic class: other
Locus: CP001037.1, positions 2516525-2556578
Annotation: completeness unknown, quality questionable.

Compounds
nostoclide N1
nostoclide N2

Genes, in cluster order
Npun_R2073 (ACC80692.1; 144 aa, - strand): conserved hypothetical protein
Npun_R2074 (ACC80693.1; 253 aa, - strand): hypothetical protein
Npun_R2075 (ACC80694.1; 513 aa, - strand): flavoprotein involved in K+ transport-like protein. predicted role: biosynthetic, additional; domains Pyr_redox_2; EC 1.14.13.8
Npun_R2076 (ACC80695.1; 149 aa, - strand): Activator of Hsp90 ATPase 1 family protein. domain order Polyketide_cyc2
Npun_R2077 (ACC80696.1; 264 aa, - strand): Thioesterase. predicted role: biosynthetic, additional; domain order Thioesterase; EC 3.1.2.14
Npun_R2078 (ACC80697.1; 366 aa, - strand): protein of unknown function DUF1100, hydrolase family protein
Npun_R2079 (ACC80698.1; 1080 aa, - strand): beta-ketoacyl synthase. predicted role: biosynthetic; domain order PKS_KS(Hybrid-KS) - PKS_AT - PKS_PP; EC 2.3.1.94
Npun_R2080 (ACC80699.1; 1897 aa, - strand): beta-ketoacyl synthase. predicted role: biosynthetic; domain order PKS_KS(Hybrid-KS) - PKS_AT - PKS_DH2 - PKS_KR - ACP; EC 2.3.1.165
Npun_R2081 (ACC80700.1; 2016 aa, - strand): beta-ketoacyl synthase. predicted role: biosynthetic; domain order PKS_KS(Hybrid-KS) - PKS_AT - cMT - PKS_KR - PKS_PP; EC 2.3.1.94
Npun_R2082 (ACC80701.1; 1850 aa, - strand): beta-ketoacyl synthase. predicted role: biosynthetic; domain order PKS_KS(Hybrid-KS) - PKS_AT - PKS_DH - PKS_KR - PKS_PP; EC 2.3.1.94, 1.1.1.100
Npun_R2083 (ACC80702.1; 1284 aa, - strand): AMP-dependent synthetase and ligase. predicted role: biosynthetic; domain order CAL_domain - ACP; EC 6.2.1.3, 1.3.8.4
Npun_R2084 (ACC80703.1; 406 aa, - strand): monooxygenase, FAD-binding. predicted role: biosynthetic, additional; domains DAO
Npun_R2085 (ACC80704.1; 253 aa, - strand): catalytic domain of components of various dehydrogenase complexes. EC 2.3.1.61
Npun_R2086 (ACC80705.1; 73 aa, - strand): hypothetical protein. predicted role: biosynthetic, additional; domain order PP-binding
Npun_R2087 (ACC80706.1; 638 aa, - strand): FkbH like protein. predicted role: biosynthetic, additional; domain order FkbH
Npun_R2088 (ACC80707.1; 344 aa, - strand): 3-Oxoacyl-(acyl-carrier-protein (ACP)) synthase III. predicted role: biosynthetic, additional; domains fabH; EC 2.3.1.41
Npun_R2089 (ACC80708.1; 251 aa, - strand): 4'-phosphopantetheinyl transferase. predicted role: biosynthetic, additional; domain order ACPS
Npun_R2090 (ACC80709.1; 146 aa, - strand): phosphopantetheine-binding. predicted role: biosynthetic, additional; domain order ACP

References: PMID 35403785